MNXR195539: 2-Octaprenylphenol hydroxylase

Reaction: 2 2-Octaprenyl-6-hydroxyphenol (MNXM1368540) = 2 2-Octaprenylphenol (MNXM1368725) + O2 (MNXM735438)
Mass and charge balanced.
Compounds:
- 2-Octaprenyl-6-hydroxyphenol (MNXM1368540; biggM:2ohph), C46H70O2, charge 0, SMILES CC(C)=CCCC(C)=CCCC(C)=CCCC(C)=CCCC(C)=CCCC(C)=CCCC(C)=CCCC(C)=CCC1=C(O)C(O)=CC=C1
- 2-Octaprenylphenol (MNXM1368725; biggM:2oph), C46H70O, charge 0, SMILES CC(C)=CCCC(C)=CCCC(C)=CCCC(C)=CCCC(C)=CCCC(C)=CCCC(C)=CCCC(C)=CCC1=C(O)C=CC=C1
- O2 (MNXM735438; chebi:15379), O2, charge 0, SMILES O=O

The same reaction in each source database:
- BiGG OPHHX (2-Octaprenylphenol hydroxylase): 2-Octaprenyl-6-hydroxyphenol = 2-Octaprenylphenol + 0.5 O2 O2
